Organism: Bacillus subtilis 168
Source: SubtiWiki

Genes in order:
1. yoxC (BSU_18510): unknown
2. yoxB (BSU_18520): unknown
3. yoaA (BSU_18530): unknown

Sigma factor: sigB

Operon: yoxC to yoaA operon
